Organism: Arabidopsis thaliana
Source: AGRIS AtRegNet

Targets (23):
- MYB52 (AT1G17950), myb domain protein 52: direct, Taylor-Teeples et al. 2014, PMID 25533953
- PHV (AT1G30490), Homeobox-leucine zipper family protein / lipid-binding START domain-containing protein: direct, Taylor-Teeples et al. 2014, PMID 25533953
- BGLU46 (AT1G61820), beta glucosidase 46: direct, Taylor-Teeples et al. 2014, PMID 25533953
- VND7 (AT1G71930), vascular related NAC-domain protein 7: direct, Taylor-Teeples et al. 2014, PMID 25533953
- FRA8 (AT2G28110), Exostosin family protein: direct, Taylor-Teeples et al. 2014, PMID 25533953
- C4H (AT2G30490), cinnamate-4-hydroxylase: direct, Taylor-Teeples et al. 2014, PMID 25533953
- IRX9 (AT2G37090), Nucleotide-diphospho-sugar transferases superfamily protein: direct, Taylor-Teeples et al. 2014, PMID 25533953
- ATCAD4 (AT3G19450), GroES-like zinc-binding alcohol dehydrogenase family protein: direct, Taylor-Teeples et al. 2014, PMID 25533953
- AT3G23090, TPX2 (targeting protein for Xklp2) protein family: direct, Taylor-Teeples et al. 2014, PMID 25533953
- AT4G26220, S-adenosyl-L-methionine-dependent methyltransferases superfamily protein: direct, Taylor-Teeples et al. 2014, PMID 25533953
- AT4G28370, RING/U-box superfamily protein: direct, Taylor-Teeples et al. 2014, PMID 25533953
- PGSIP3 (AT4G33330), plant glycogenin-like starch initiation protein 3: direct, Taylor-Teeples et al. 2014, PMID 25533953
- MYB46 (AT5G12870), myb domain protein 46: direct, Taylor-Teeples et al. 2014, PMID 25533953
- NAC083 (AT5G13180), NAC domain containing protein 83: direct, Taylor-Teeples et al. 2014, PMID 25533953
- IRX6 (AT5G15630), COBRA-like extracellular glycosyl-phosphatidyl inositol-anchored protein family: direct, Taylor-Teeples et al. 2014, PMID 25533953
- MYB43 (AT5G16600), myb domain protein 43: direct, Taylor-Teeples et al. 2014, PMID 25533953
- IRX3 (AT5G17420), Cellulose synthase family protein: direct, Taylor-Teeples et al. 2014, PMID 25533953
- CESA4 (AT5G44030), cellulose synthase A4: direct, Taylor-Teeples et al. 2014, PMID 25533953
- LAC17 (AT5G60020), laccase 17: direct, Taylor-Teeples et al. 2014, PMID 25533953
- REV (AT5G60690), Homeobox-leucine zipper family protein / lipid-binding START domain-containing protein: direct, Taylor-Teeples et al. 2014, PMID 25533953
- NAC101 (AT5G62380), NAC-domain protein 101: direct, Taylor-Teeples et al. 2014, PMID 25533953
- AT5G60720, electron transporter, putative (Protein of unknown function, DUF547): direct, Taylor-Teeples et al. 2014, PMID 25533953
- IRX12 (AT2G38080), Laccase/Diphenol oxidase family protein: direct, Taylor-Teeples et al. 2014, PMID 25533953

Regulon: ATE2F2 regulon
Regulator gene: AT1G47870, winged-helix DNA-binding transcription factor family protein
